Reaction: H+ + NADPH + O2 + Pregnenolone <-> H2O + NADP+ + 17alpha-Hydroxypregnenolone (SABIO-RK)

Xenopus laevis: steroid 17alpha-monooxygenase (EC 1.14.14.19), cyp17a1.L (Q9DDJ5). Source: Xenopus laevis CYP17 regulates androgen biosynthesis independent of the cofactor cytochrome b5 (PMID 15640159).
  - NADPH + O2 + Pregnenolone => 17alpha-Hydroxypregnenolone + H2O + NADP+; tissue oocyte; cofactor Cytochrome b5; rate law Michaelis-Menten; recombinant; pH 7.4, 22 °C; Km(Pregnenolone) 4.4e-08 ± 5e-09 M, concentration(Pregnenolone) 3e-08 to 1e-06 M, kcat 0.006667 ± 0.0006667 s^-1, concentration(unknown compound) 2e-09 M, concentration(NADPH) 0.001 M, concentration(Cytochrome b5) 1.5e-07 M